Fulvestrant
Sparus aurata, Comparative Toxicogenomics Database, MeSH D000077267

Fulvestrant binds to protein:
- ESR1 (PMID 19303142)
- ESR2A (PMID 16213504)
